Zinc delays the progression of lung disease by affecting a variety of signaling pathways
Protective role of zinc in the pathogenesis of respiratory diseases. Rumei Luan, et al. Eur J Clin Nutr. 2022 Aug 18 :1-9. PMC9387421, F3

Zinc targets receptor-interacting protein 1 degradation by increasing the activity of zinc finger protein A20, thereby inhibiting the inflammatory cascade of downstream NF-κB activation. Zinc supplementation inhibits activation of the PI3K/AKT pathway in cancer cells, thereby promoting inhibition of tumor cells by the BAD and BAX, which are members of the pro-apoptotic family, enhancing p53-mediated apoptosis, and blocking activation of the NF-κB pathway for regulatory T lymphocyte recruitment. In patients with obesity, zinc blocks inflammatory lung damage by inhibiting the production of leptin, an adipocytokine, thereby blocking activation of the MAPK/NF-κB pathways. Zinc removes peroxide and inflammatory factors by activating the ERK/mTOR autophagy pathway.

Possible Homo sapiens genes, matched automatically to the figure's text: BAX, BAD, IL1B, MTOR
